Organism: Escherichia coli K-12 MG1655
Source: RegulonDB 14.5
Location: 4128672-4132267, forward strand
Promoter sequences: the transcription start is the capital letter

Genes in order:
1. metB (b3939): O-succinylhomoserine(thiol)-lyase / O-succinylhomoserine lyase
2. metL (b3940): fused aspartate kinase/homoserine dehydrogenase 2

Transcription units:
- metB, metL, from promoter metBp (sigma70), start -36 from metB, sequence aagaagtttagatgtccagatgtattgacgtccattaacacaatgtttactctggtgcctGacatttcaccgacaaagccc; activated by HypT-[Met-oxidized], PhoP-phosphorylated; repressed by MetJ-SAM; ends at a mapped terminator. Strong evidence, PMID 6086586, 34475859.

Operon: metBL
